MNXR135674: RXN-4317.c

Reaction: trans-zeatin = N(6)-dimethylallyladenine + H2O
Not balanced or not checked.
Compounds:
- trans-zeatin (MNXM1371472; chebi:16522), C10H13N5O, charge 0, SMILES C/C(=C\CNC1=NC=NC2=C1N=CN2)CO
- N(6)-dimethylallyladenine (MNXM727256; chebi:17660), C10H13N5, charge 0, SMILES CC(C)=CCNC1=C2N=CNC2=NC=N1
- H2O (WATER; mnx:WATER), H2O, charge 0, SMILES [H]O[H]

The same reaction in each source database:
- ModelSEED rxn07857 (RXN-4317.c): H2O + N6-Dimethylallyladenine = 2 H+ + Zeatin
- ModelSEED rxn32962 (RXN-4317; rxn1161_p): H2O + N6-Dimethylallyladenine = 2 H+ + Zeatin
